FcGR-mediated phagocytosis canonical pathway utilisation per condition
TB-IRIS: Proteomic analysis of in vitro PBMC responses to Mycobacterium tuberculosis and response modulation by dexamethasone. Liam Bell, et al. Exp Mol Pathol. 2017 Apr;102(2):237-246. PMC5446321, F5

FcγR-mediated phagocytosis canonical pathway utilisation per condition. Normalised NSAF values are overlaid on the FcγR-mediated phagocytosis canonical pathway, with colours representing fold-change from baseline (red = up-regulated, green = down-regulated).
